Isocitrate dehydrogenase [NAD] subunit alpha, mitochondrial (gene IDH3A, UniProt P50213, HMDBP00899, locus 15q25.1-q25.2); also called Isocitric dehydrogenase subunit alpha, NAD(+)-specific ICDH subunit alpha

Organism: Homo sapiens
EC: 1.1.1.41
Location: Mitochondrion
General function: Involved in magnesium ion binding
Domains: Iso_dh (PF00180)

Reactions:
reaction R00709 (experimental data)

Pathways:
2-ketoglutarate dehydrogenase complex deficiency (SMP00549); 2-Oxocarboxylic acid metabolism (map01210); Citrate cycle (TCA cycle) (map00020); Citric Acid Cycle (SMP00057); Congenital lactic acidosis (SMP00546); Fumarase deficiency (SMP00547); Glutaminolysis and Cancer (SMP02298); Mitochondrial complex II deficiency (SMP00548); Pyruvate dehydrogenase deficiency (E2) (SMP00551); Pyruvate dehydrogenase deficiency (E3) (SMP00550); The oncogenic action of 2-hydroxyglutarate (SMP02291); The oncogenic action of D-2-hydroxyglutarate in  Hydroxygluaricaciduria (SMP02359); The Oncogenic Action of Fumarate (SMP02295); The oncogenic action of L-2-hydroxyglutarate in  Hydroxygluaricaciduria (SMP02358); The Oncogenic Action of Succinate (SMP02292); Warburg Effect (SMP00654)

Associated metabolites:
Isocitric acid; Carbon dioxide; Magnesium; Manganese; NAD; NADH; Oxoglutaric acid; Hydrogen Ion

Gene Ontology:
Biological process: small molecule metabolic process; 2-oxoglutarate metabolic process; tricarboxylic acid cycle; isocitrate metabolic process; carbohydrate metabolic process; NADH metabolic process
Cellular component: mitochondrial matrix
Component: organelle; membrane-bounded organelle; intracellular membrane-bounded organelle; mitochondrion
Function: cation binding; metal ion binding; binding; nucleotide binding; catalytic activity; magnesium ion binding; oxidoreductase activity; nad or nadh binding; isocitrate dehydrogenase activity; oxidoreductase activity, acting on ch-oh group of donors; isocitrate dehydrogenase (nad+) activity; ion binding; oxidoreductase activity, acting on the ch-oh group of donors, nad or nadp as acceptor
Molecular function: isocitrate dehydrogenase (NAD+) activity; NAD binding; magnesium ion binding
Process: cellular metabolic process; oxidation reduction; cofactor metabolic process; coenzyme metabolic process; metabolic process; acetyl-coa metabolic process; acetyl-coa catabolic process; tricarboxylic acid cycle

References:
PMID 15489334, PMID 19608861, PMID 17974005, PMID 7755589